Bertozzi2020 - SIR model of scenarios of COVID-19 spread in CA and NY (BioModels BIOMD0000000956)

Organism: Severe acute respiratory syndrome coronavirus 2; Homo sapiens
Publication: PMID 32616574
Annotated as: DOID:0080600

The coronavirus disease 2019 (COVID-19) pandemic has placed epidemic modeling at the forefront of worldwide public policy making. Nonetheless, modeling and forecasting the spread of COVID-19 remains a challenge. Here, we detail three regional scale models for forecasting and assessing the course of the pandemic. This work demonstrates the utility of parsimonious models for early-time data and provides an accessible framework for generating policy-relevant insights into its course. We show how these models can be connected to each other and to time series data for a particular region. Capable of measuring and forecasting the impacts of social distancing, these models highlight the dangers of relaxing nonpharmaceutical public health interventions in the absence of a vaccine or antiviral therapies.

Compartments: USA - CA, NY (size 1) NCIT:C43509, NCIT:C43468

Species
- Infected: initial 1.2639e-07; NCIT:C171133
- Recovered: initial 0; NCIT:C171133
- Susceptible: initial 1; NCIT:C171133

Reactions
1. Susceptible_to_Infected: Susceptible => Infected
   rate = USA___CA__NY * Rate_Law_for_Susceptible_to_Infected(Ro, Infected, Susceptible, gamma)
   NCIT:C128320, NCIT:C171133
2. Infected_to_Recovered: Infected => Recovered
   rate = USA___CA__NY * gamma * Infected
   NCIT:C25746, NCIT:C171133

Rules and equations
- Time = ModelValue_2 * time
- Pop = ModelValue_5 * ModelValue_0 + ModelValue_6 * ModelValue_7
- Ro = ModelValue_5 * Ro_CA + ModelValue_6 * Ro_NY
- gamma = ModelValue_5 * ModelValue_2 + ModelValue_6 * ModelValue_9
- Io = ModelValue_5 * ModelValue_3 + ModelValue_6 * ModelValue_10

Functions
- Rate_Law_for_Susceptible_to_Infected(Ro, I, S, gamma) = gamma * Ro * I * S

Parameters
Pop_CA = 3.956e+07; Ro_CA = 2.7; gamma_CA = 0.14; Io_CA = 5; Trigger_CA = 1; Trigger_NY = 0; Pop_NY = 1.954e+07; Ro_NY = 4.1; gamma_NY = 0.1; Io_NY = 29; Trigger_Lockdown = 0; Lockdown_CA_start = 27
Lockdown_CA_end = 66; Lockdown_NY_start = 30; Lockdown_NY_end = 67; Peak_Time = 0; ModelValue_3 (Initial for Io_CA) = 5; ModelValue_10 (Initial for Io_NY) = 29; ModelValue_16 (Initial for Lockdown_CA_end) = 66; ModelValue_15 (Initial for Lockdown_CA_start) = 27; ModelValue_18 (Initial for Lockdown_NY_end) = 67; ModelValue_17 (Initial for Lockdown_NY_start) = 30; ModelValue_0 (Initial for Pop_CA) = 3.956e+07; ModelValue_7 (Initial for Pop_NY) = 1.954e+07
ModelValue_1 (Initial for Ro_CA) = 2.7; ModelValue_8 (Initial for Ro_NY) = 4.1; ModelValue_5 (Initial for Trigger_CA) = 1; ModelValue_14 (Initial for Trigger_Lockdown) = 0; ModelValue_6 (Initial for Trigger_NY) = 0; ModelValue_2 (Initial for gamma_CA) = 0.14; ModelValue_9 (Initial for gamma_NY) = 0.1

Initial assignments
- Infected = Io / Pop
- Susceptible = (Pop - Infected) / Pop
- ModelValue_3 = Io_CA
- ModelValue_10 = Io_NY
- ModelValue_16 = Lockdown_CA_end
- ModelValue_15 = Lockdown_CA_start
- ModelValue_18 = Lockdown_NY_end
- ModelValue_17 = Lockdown_NY_start
- ModelValue_0 = Pop_CA
- ModelValue_7 = Pop_NY
- ModelValue_1 = Ro_CA
- ModelValue_8 = Ro_NY
- ModelValue_5 = Trigger_CA
- ModelValue_14 = Trigger_Lockdown
- ModelValue_6 = Trigger_NY
- ModelValue_2 = gamma_CA
- ModelValue_9 = gamma_NY

Events
- Lockdown_start: when ModelValue_14 = 1 and time > ModelValue_5 * ModelValue_15 + ModelValue_6 * ModelValue_17, set Ro_CA = Ro_CA / 2, Ro_NY = Ro_NY / 2
- Lockdown_end: when ModelValue_14 = 1 and time > ModelValue_5 * ModelValue_16 + ModelValue_6 * ModelValue_18, set Ro_CA = ModelValue_1, Ro_NY = ModelValue_8
- Peak_time_record_start: when rateOf(Infected) < 1e-12, set Peak_Time = time